Organism: Mus musculus

Receptors in cell-cell communication lists:
1. Egfr (Epidermal growth factor receptor): listed by Baccin 2020, Cain 2020, CellChatDB v2, CellTalkDB, ConnectomeDB2025, Ding 2016, NicheNet v1, OmniPath ligrecextra, Skelly 2018, Yuzwa 2016; EGF signalling; secreted signaling; KEGG: mmu04012; inferred from the human pair; stimulation; GrowthFactor; secreted ligand; curators' verdict: not expressed; PMID 27635238, 9419975, 8626392, 36202915, 36781849, 28988771, 35140400, 20513444
2. Erbb4 (Receptor tyrosine-protein kinase erbB-4): listed by Baccin 2020, Cain 2020, CellChatDB v2, ConnectomeDB2025, NicheNet v1, OmniPath ligrecextra, Skelly 2018, Yuzwa 2016; EGF signalling; secreted signaling; KEGG: mmu04012; inferred from the human pair; stimulation; GrowthFactor; secreted ligand; curators' verdict: not expressed; PMID 9419975, 22891299, 16829981
3. Erbb3 (Receptor tyrosine-protein kinase erbB-3): listed by Cain 2020, LIANA mouse consensus, NicheNet v1, OmniPath ligrecextra, Skelly 2018; predicted; stimulation; PMID 32196115, 22891299, 16829981
4. Erbb2 (Receptor tyrosine-protein kinase erbB-2): listed by Cain 2020, NicheNet v1, OmniPath ligrecextra, Skelly 2018; predicted; PMID 32196115
5. Egfr+Erbb2: listed by CellChatDB v2, LIANA mouse consensus; EGF signalling; secreted signaling; KEGG: mmu04012
6. Erbb2+Erbb4: listed by CellChatDB v2, LIANA mouse consensus; EGF signalling; secreted signaling; KEGG: mmu04012

Ligand: Ereg
Protein name: Proepiregulin